Organism: Cereibacter sphaeroides (strain ATCC 17023 / DSM 158 / JCM 6121 / CCUG 31486 / LMG 2827 / NBRC 12203 / NCIMB 8253 / ATH 2.4.1.) (Rhodobacter sphaeroides)

Sub-pathway: L-histidine from 5-phospho-alpha-D-ribose 1-diphosphate
Step 1 of 9: ATP phosphoribosyltransferase, gene hisG (RHOS4_35820), UniProt O08385, EC 2.4.2.17
  1-(5-phospho-beta-D-ribosyl)-ATP + diphosphate = 5-phospho-alpha-D-ribose 1-diphosphate + ATP [RHEA:18473]
  Location: Cytoplasm
Step 2 of 9: Phosphoribosyl-ATP pyrophosphatase, gene hisE (RHOS4_08280), UniProt P50935, EC 3.6.1.31
  1-(5-phospho-beta-D-ribosyl)-ATP + H2O = 1-(5-phospho-beta-D-ribosyl)-5'-AMP + diphosphate + H(+) [RHEA:22828]
  Location: Cytoplasm
Step 3 of 9: Phosphoribosyl-AMP cyclohydrolase, gene hisI (RHOS4_12150), UniProt Q53158, EC 3.5.4.19
  1-(5-phospho-beta-D-ribosyl)-5'-AMP + H2O = 1-(5-phospho-beta-D-ribosyl)-5-[(5-phospho-beta-D-ribosylamino)methylideneamino]imidazole-4-carboxamide [RHEA:20049]
  Cofactors: Mg(2+), Zn(2+)
  Location: Cytoplasm
  Function: Catalyzes the hydrolysis of the adenine ring of phosphoribosyl-AMP.
  Evidence for the pathway: by sequence model
Step 4 of 9: 1-(5-phosphoribosyl)-5-[(5-phosphoribosylamino)methylideneamino] imidazole-4-carboxamide isomerase, gene hisA (RHOS4_08300), UniProt P50936, EC 5.3.1.16
  1-(5-phospho-beta-D-ribosyl)-5-[(5-phospho-beta-D-ribosylamino)methylideneamino]imidazole-4-carboxamide = 5-[(5-phospho-1-deoxy-D-ribulos-1-ylimino)methylamino]-1-(5-phospho-beta-D-ribosyl)imidazole-4-carboxamide [RHEA:15469]
  Location: Cytoplasm
Step 5 of 9: Imidazole glycerol phosphate synthase subunit HisF, gene hisF (RHOS4_08290), UniProt P50937, EC 4.3.2.10
  5-[(5-phospho-1-deoxy-D-ribulos-1-ylimino)methylamino]-1-(5-phospho-beta-D-ribosyl)imidazole-4-carboxamide + L-glutamine = D-erythro-1-(imidazol-4-yl)glycerol 3-phosphate + 5-amino-1-(5-phospho-beta-D-ribosyl)imidazole-4-carboxamide + L-glutamate + H(+) [RHEA:24793]
  Location: Cytoplasm
Step 5 of 9: Imidazole glycerol phosphate synthase subunit HisH, gene hisH (RHOS4_08320), UniProt O33565, EC 4.3.2.10, 3.5.1.2
  5-[(5-phospho-1-deoxy-D-ribulos-1-ylimino)methylamino]-1-(5-phospho-beta-D-ribosyl)imidazole-4-carboxamide + L-glutamine = D-erythro-1-(imidazol-4-yl)glycerol 3-phosphate + 5-amino-1-(5-phospho-beta-D-ribosyl)imidazole-4-carboxamide + L-glutamate + H(+) [RHEA:24793]
  L-glutamine + H2O = L-glutamate + NH4(+) [RHEA:15889]
  Location: Cytoplasm
Step 6 of 9: Imidazoleglycerol-phosphate dehydratase, gene hisB (RHOS4_08330), UniProt O33564, EC 4.2.1.19
  D-erythro-1-(imidazol-4-yl)glycerol 3-phosphate = 3-(imidazol-4-yl)-2-oxopropyl phosphate + H2O [RHEA:11040]
  Location: Cytoplasm
  Evidence for the pathway: by sequence model
Step 7 of 9: Histidinol-phosphate aminotransferase, gene hisC (RHOS4_08710), UniProt Q3J445, EC 2.6.1.9
  L-histidinol phosphate + 2-oxoglutarate = 3-(imidazol-4-yl)-2-oxopropyl phosphate + L-glutamate [RHEA:23744]
  Cofactors: pyridoxal 5'-phosphate
  Evidence for the pathway: by sequence model
Step 9 of 9: Histidinol dehydrogenase, gene hisD (RHOS4_22370), UniProt Q3J079, EC 1.1.1.23
  L-histidinol + 2 NAD(+) + H2O = L-histidine + 2 NADH + 3 H(+) [RHEA:20641]
  Cofactors: Zn(2+)
  Evidence for the pathway: by sequence model

Pathway: L-histidine biosynthesis (amino-acid biosynthesis) in Cereibacter sphaeroides (strain ATCC 17023 / DSM 158 / JCM 6121 / CCUG 31486 / LMG 2827 / NBRC 12203 / NCIMB 8253 / ATH 2.4.1.) (Rhodobacter sphaeroides).
